Pathway figure: Pharmacognostic Evaluation and Antioxidant Profiling of Five Varieties of Ribes nigrum Grown in Romania
Paper: Pharmacognostic Evaluation and Antioxidant Profiling of Five Varieties of Ribes nigrum Grown in Romania. Ruxandra Ștefănescu, et al. Plants (Basel). 2025 Jun;14(11). PMC12157316, F7

Caption: Biosynthetic pathway of anthocyanin formation
